# S-adenosyl-L-methionine:demethylgadusol 2-O-methyltransferase
KEGG reaction R13236

Equation:
S-Adenosyl-L-methionine + Demethylgadusol <=> S-Adenosyl-L-homocysteine + Gadusol

Compounds:
- S-Adenosyl-L-methionine (C00019, C15H22N6O5S)
- S-Adenosyl-L-homocysteine (C00021, C14H20N6O5S)
- Demethylgadusol (C22843, C7H10O6)
- Gadusol (C22846, C8H12O6)

Enzymes:
- demethylgadusol O-methyltransferase (EC 2.1.1.391)
